# 3-Amino-5-hydroxybenzoyl-[acyl-carrier protein]
KEGG compound C22389
Also called: 3-Amino-5-hydroxybenzoyl-[acp]

## Properties
* Formula: C7H6NO2SR

## Reactions
* ATP + 3-Amino-5-hydroxybenzoate + Acyl-carrier protein <=> 3-Amino-5-hydroxybenzoyl-[acyl-carrier protein] + AMP + Diphosphate (R12789, EC 6.2.1.74)

## Comment
* Generic compound in reaction hierarchy

## Cross-references
* PubChem: 497619749
